Automatic matches of the figure's words to Homo sapiens gene names (unchecked): CTNNB1, SI, NPB, HEYL, HEY2, HEY1

Caption: Canonical and noncanonical Notch signaling pathway. In the canonical Notch pathway, precursor of Notch receptors undergoes Furin-mediated cleavage (S1) in the Golgi apparatus, which is necessary to form the functional heterodimeric receptor. Upon Notch glycosylation by the Fringe family of glycosyltransferases, the Notch receptor translocates to the plasma membrane, where it interacts with a Delta/Jagged ligand, present on the surface of an adjacent cell. Notch signaling is activated when the ligand, bound to the receptor, is ubiquitylated by MIB1, an event that generates the mechanical force necessary for exposing the second cleavage site of Notch receptors. This event leads ADAM to perform the second cleavage (S2). The third cleavage (S3), by the γ-secretase complex, promotes the release of the intracellular domain of the receptor (NICD). NICD translocates into the nucleus where it promotes the transcription of canonical Notch target genes, such as Hey1 and 2 and HES1. The noncanonical Notch signaling pathway may be γ-secretase dependent or independent. This later may also occur either in the presence or in the absence of its ligand. Noncanonical Notch signaling is also independent of CSL, and it is mediated by the interaction with PI3K, mTORC2, AKT, Wnt, NF-κB, YY1, or HIF-1α pathways at either the cytoplasmic and/or nuclear levels.
Paper: The Use of Nutraceuticals to Counteract Atherosclerosis: The Role of the Notch Pathway. Giorgio Aquila, et al. Oxid Med Cell Longev. 2019;2019:5470470. PMC6935452, F2
Pathway figure: Canonical and noncanonical Notch signaling pathway
